A tailoring enzyme of natural product biosynthesis.

Organism: Streptomyces sp. BC16019
Cluster: bottromycin A2 (MIBiG BGC0000469)
Cofactors: Zn

Reaction 1: hydrolysis. Cleaves modified bottromycin precursor peptide between thiazole8 and Met9.
  CSCC[C@H](NC(=O)[C@@H]1CSC([C@H](CC(=O)O)NC(=O)[C@@H](NC(=O)[C@@H](/N=C2\NCC(=O)N3CC[C@H](C)[C@H]3C(=O)N[C@@H](C(C)C)C(=O)N[C@H]2C(C)(C)C)C(C)(C)C)[C@@H](C)c2ccccc2)=N1)C(=O)N[C@H](C(=O)N[C@@H](C)C(=O)N[C@@H](CC(=O)O)C(=O)N[C@@H](Cc1ccccc1)C(=O)N[C@@H](CC(C)C)C(=O)N[C@@H](CC(N)=O)C(=O)N[C@@H](CC(=O)O)C(=O)N[C@@H](CC(=O)O)C(=O)N1CCC[C@H]1C(=O)N[C@@H](CC(N)=O)C(=O)N[C@@H](CC(N)=O)C(=O)N[C@@H](C)C(=O)N[C@@H](CCC(=O)O)C(=O)N[C@@H](CC(C)C)C(=O)N[C@@H](CO)C(=O)N[C@@H](C)C(=O)N[C@@H](CC(C)C)C(=O)N[C@@H](CCC(=O)O)C(=O)N[C@@H](CCSC)C(=O)N[C@@H](CCC(=O)O)C(=O)N[C@@H](CCC(=O)O)C(=O)N[C@@H](CC(C)C)C(=O)N[C@@H](CCC(=O)O)C(=O)N[C@@H](CO)C(=O)N[C@@H](Cc1c[nH]c2ccccc12)C(=O)NCC(=O)N[C@@H](C)C(=O)N[C@@H](Cc1c[nH]c2ccccc12)C(=O)N[C@@H](CC(=O)O)C(=O)NCC(=O)N[C@@H](CCC(=O)O)C(=O)N[C@@H](C)C(=O)N[C@H](C(=O)N[C@@H](CO)C(=O)O)[C@@H](C)O)[C@@H](C)O => CC(C)[C@@H]1NC(=O)[C@@H]2[C@@H](C)CCN2C(=O)CN/C(=N\[C@H](C(=O)N[C@H](C(=O)N[C@@H](CC(=O)O)C2=N[C@H](C(=O)O)CS2)[C@@H](C)c2ccccc2)C(C)(C)C)[C@H](C(C)(C)C)NC1=O (bottromycin A2-precursor peptide after methylation, hetero- and macrocyclization. Higher activity of enzyme measured in presence of Cobalt(II).) [intermediate]
  reaction SMARTS: [#6:1]-[#6:2](-[#6:3])-[#6@@H:4]1-[#7:5]-[#6:6](=[O:7])-[#6@H:8](-[#6:9])-[#7:10]-[#6:11](=[O:12])-[#6@H:13](-[#6:14])-[#7:15]-[#6:16](=[O:17])-[#6:18]-[#7:19]\[#6:20]-1=[#7:21]/[#6@@H:22](-[#6:23])-[#6:24](=[O:25])-[#7:26]-[#6@@H:27](-[#6:28])-[#6:29](=[O:30])-[#7:31]-[#6@@H:32](-[#6:33])-[#6:34]-1=[#7:35]-[#6@@H:36](-[#6:37]-[#16:38]-1)-[#6:39](=[O:40])-[#7:41]-[#6@@H:42](-[#6:43])-[#6:44](=[O:45])-[#7:46]-[#6@@H:47](-[#6:48])-[#6:49](=[O:50])-[#7:51]-[#6@@H:52](-[#6:53])-[#6:54](=[O:55])-[#7:56]-[#6@@H:57](-[#6:58])-[#6:59]=[O:60]>>[#6:1]-[#6:2](-[#6:3])-[#6@@H:4]1-[#7:5]-[#6:6](=[O:7])-[#6@H:8](-[#6:9])-[#7:10]-[#6:11](=[O:12])-[#6@H:13](-[#6:14])-[#7:15]-[#6:16](=[O:17])-[#6:18]-[#7:19]\[#6:20]-1=[#7:21]/[#6@@H:22](-[#6:23])-[#6:24](=[O:25])-[#7:26]-[#6@@H:27](-[#6:28])-[#6:29](=[O:30])-[#7:31]-[#6@@H:32](-[#6:33])-[#6:34]-1=[#7:35]-[#6@@H:36](-[#6:37]-[#16:38]-1)-[#6:39](-[#8:40])=[O:41]
  evidence: Heterologous expression; doi:10.1021/jacs.8b12231

References: doi:10.1021/jacs.8b12231, doi:10.1039/d0np00097c

The enzyme is BotAH, Aminohydrolase (MITE MITE0000050; uniprot K4MV58, genpept AFV25486.1).